Proposed pathways for PHAMCL and rhamnolipid biosynthesis
Role of Fatty Acid De Novo Biosynthesis in Polyhydroxyalkanoic Acid (PHA) and Rhamnolipid Synthesis by Pseudomonads: Establishment of the Transacylase (PhaG)-Mediated Pathway for  PHA Biosynthesis in Escherichia coli. Bernd H. A. Rehm, et al. Appl Environ Microbiol. 2001 Jul;67(7):3102-3109. PMC92987, F1

Proposed pathways for PHAMCL and rhamnolipid biosynthesis. PhaC, PHA synthase; PhaG, 3-hydroxydecanoyl-ACP–CoA transacylase; RhlG, β-ketoacyl reductase; FabG, β-ketoacyl-ACP reductase; FabA, 3-hydroxydecanoyl-ACP dehydrase; FabB, β-ketoacyl-ACP synthase I; FabF, β-ketoacyl-ACP synthase II; FabI, enoyl-ACP reductase; FabD, malonyl-CoA–ACP transacylase. The question marks indicate hitherto-unconfirmed metabolic routes.
